# hsa-mir-483-3p
Type: microRNA
Organism: Homo sapiens
Identifier: URS00000EA063_9606

Targets:
- hsa-mir-483-3p (microRNA) represses the expression of STAT3 by post transcriptional regulation. PMID 33546665